microvionin biosynthetic gene cluster from Microbacterium arborescens (MIBiG BGC0001669)

Organism: Microbacterium arborescens (NCBI taxon 33883)
Biosynthetic class: ribosomal, RiPP
Locus: MG673929.1, positions 1-40001
Annotation: completeness unknown, quality questionable.

Compounds
- microvionin

Genes, in cluster order
- bcrA (AVH76806.1; 328 aa, - strand): BcrA. predicted role: transport
- yxjL (AVH76827.1; 234 aa, - strand): YxjL. predicted role: regulatory
- yxjM (AVH76828.1; 390 aa, - strand): YxjM. predicted role: regulatory
- lanA (AVH76808.1; 67 aa, + strand): LanA
- lanM (AVH76809.1; 1027 aa, + strand): LanM. predicted role: biosynthetic; domains LANC_like, DUF4135
- entS (AVH76807.1; 423 aa, - strand): EntS. predicted role: transport
- micA (AVH76810.1; 27 aa, + strand): MicA
- micB (AVH76812.1; 141 aa, + strand): MicB
- micY (AVH76820.1; 398 aa, + strand): MicY. predicted role: biosynthetic, additional
- micD (AVH76813.1; 181 aa, + strand): MicD. predicted role: biosynthetic; domains Flavoprotein
- micKC (AVH76818.1; 860 aa, + strand): MicKC. predicted role: biosynthetic; domains micKC, APH
- micE (AVH76814.1; 303 aa, + strand): MicE. predicted role: biosynthetic, additional; domain order AMP-binding
- micF (AVH76815.1; 355 aa, + strand): MicF. predicted role: biosynthetic, additional; domain order PKS_KS(Iterative-KS)
- micACP (AVH76811.1; 85 aa, + strand): MicACP. predicted role: biosynthetic, additional; domain order PP-binding
- AVH76821.1 (170 aa, + strand): ORF10
- micH (AVH76816.1; 235 aa, + strand): MicH
- micMT (AVH76819.1; 369 aa, + strand): MicMT
- AVH76822.1 (144 aa, + strand): ORF13
- micJ (AVH76817.1; 526 aa, + strand): MicJ. predicted role: biosynthetic, additional
- tauE (AVH76825.1; 249 aa, - strand): TauE
- AVH76823.1 (160 aa, - strand): ORF16
- AVH76824.1 (311 aa, + strand): ORF17. predicted role: biosynthetic; domains AvrD
- tetR (AVH76826.1; 233 aa, - strand): TetR. predicted role: regulatory

References: PMID 29915235